Metabolic pathway for production of ethylene glycol from d-xylose
Biosynthesis of ethylene glycol from d-xylose in recombinant Escherichia coli. Yuhui Wang, et al. Bioengineered. 2018;9(1):233-241. PMC6984763, F1

The metabolic pathway for production of ethylene glycol from d-xylose. Enzymes associated with the reactions were shown. d-xylose was converted into d-xylonate by xylose dehydrogenase Xdh and xylonolactonase XylC from C. crescentus. All other enzymes were from E.coli BL21 (DE3).
